Organism: Rattus norvegicus
Source: CORUM 5.0

Subunits:
Fbxw7
Jun
Prr7

Complex: Jun-Fbw7-Prr7 complex